1,2-Diacyl-sn-glycerol ditetradecanoyl (cpd15307) in ModelSEED biochemistry

formula C31H60O5, charge 0, mass 512.0

BiGG 12dgr140

Formed in:
- 1,2-Diacyl-sn-glycerol ditetradecanoyl [outside] <=> 1,2-Diacyl-sn-glycerol ditetradecanoyl [inside] (rxn07913)
- H2O + 1,2-ditetradecanoyl-sn-glycerol 3-phosphate <=> Phosphate + H+ + 1,2-Diacyl-sn-glycerol ditetradecanoyl (rxn09063, EC 3.1.3.4)
Consumed in:
- ATP + 1,2-Diacyl-sn-glycerol ditetradecanoyl <=> ADP + 1,2-ditetradecanoyl-sn-glycerol 3-phosphate (rxn08295, EC 2.7.1.107)
- UDP-glucose + 1,2-Diacyl-sn-glycerol ditetradecanoyl <=> UDP + H+ + Monoglucosyl-1,2 dimyristoylglycerol (rxn10281)